A KEGG ortholog group

## Functional classification
KEGG Orthology (KO) > Brite Hierarchies > Protein families: genetic information processing > Transcription factors
Transcription factors > Prokaryotic type > Helix-turn-helix > LysR family

Name of this ortholog: LysR family transcriptional regulator, carnitine catabolism transcriptional activator
KEGG ortholog K17737
Symbol: dhcR

## Genes in model organisms
Pseudomonas aeruginosa PAO1: dhcR

## Cross-references
COG: COG0583

## References
Wargo MJ and Hogan DA. Identification of genes required for Pseudomonas aeruginosa carnitine catabolism. Microbiology 155:2411-9 (2009) PMID:19406895
